Cefcapene pivoxil hydrochloride hydrate (JP18)
KEGG drug D01680
Also called: S 1108; Flomox (TN)

## Properties
  Formula: C23H29N5O8S2. HCl. H2O
  Exact mass: 621.1330
  Mol weight: 622.11

## Efficacy
  Antibacterial, Cell wall biosynthesis inhibitor

## Targets
  penicillin binding protein

## Pathways of the targets
  Peptidoglycan biosynthesis (ko00550)

## Interactions
  Drug interaction

## Class
  Antibacterial
  DG01710  beta-Lactam antibiotic
  DG01714  Cephalosporin skeleton group
  DG01488  Cephem
  DG01776  Third-generation cephalosporin

## Classification
  Anatomical Therapeutic Chemical (ATC) classification > J ANTIINFECTIVES FOR SYSTEMIC USE > J01 ANTIBACTERIALS FOR SYSTEMIC USE > J01D OTHER BETA-LACTAM ANTIBACTERIALS > J01DD Third-generation cephalosporins > J01DD17 Cefcapene
  Therapeutic category of drugs in Japan > 6  Agents against pathologic organisms and parasites > 61  Antibiotics > 613  Acting mainly on gram-positive and gram-negative bacteria > 6132  Cephem antibioitics
  Drug groups > Antibacterial > DG01710  beta-Lactam antibiotic > DG01714  Cephalosporin skeleton group > DG01488  Cephem > DG00585  Cefcapene
  Drug groups > Antibacterial > DG01776  Third-generation cephalosporin > DG00585  Cefcapene
  Drug classes > Antibacterial > DG01488  Cephem
  Antimicrobials > Antibacterials > Cell wall biosynthesis inhibitor, beta-lactam > Third-generation cephalosporin
  Drugs listed in the Japanese Pharmacopoeia > Chemicals
  Prodrugs [br08324.html]

## Comment
  Active form of prodrug: Cefcapene
  Therapeutic category: 6132
  ATC code: J01DD17
  Chemical structure group: DG00585
  Product (DG00585): D01680<JP>

## Cross-references
  CAS: 147816-24-8
  PubChem: 7848743
  LigandBox: D01680
  NIKKAJI: J1.370.215B
